MNXR197740: (E)-benzylidenesuccinyl-CoA hydratase

Reaction: (E)-2-benzylidenesuccinyl-CoA (MNXM1371828) + H2O (WATER) = (2S)-[(R)-hydroxy(phenyl)methyl]succinyl-CoA (MNXM734594)
Mass and charge balanced.
EC numbers: 4.2.1.180 ((E)-benzylidenesuccinyl-CoA hydratase)

The same reaction in each source database:
- MetaCyc RXN-902: (2S)-2-[(R)-alpha-hydroxybenzyl]succinyl-CoA <= (E)-2-benzylidenesuccinyl-CoA + H2O
